# 1,2,3,4-Tetrachlorobenzene + Oxygen + NADPH + H+ <=> cis-Chlorobenzene dihydrodiol + NADP+
KEGG reaction R09131

Equation
1,2,3,4-Tetrachlorobenzene + Oxygen + NADPH + H+ <=> cis-Chlorobenzene dihydrodiol + NADP+

Compounds
- NADPH (C00005, C21H30N7O17P3)
- NADP+ (C00006, C21H29N7O17P3)
- Oxygen (C00007, O2)
- H+ (C00080, H)
- 1,2,3,4-Tetrachlorobenzene (C18236, C6H2Cl4)
- cis-Chlorobenzene dihydrodiol (C18238, C6H4Cl4O2)

Substrate-product pairs
- NADPH / NADP+ (RC00001)
- 1,2,3,4-Tetrachlorobenzene / cis-Chlorobenzene dihydrodiol (RC00267)

Pathways
- Chlorocyclohexane and chlorobenzene degradation (map00361)
- Microbial metabolism in diverse environments (map01120)
- Degradation of aromatic compounds (map01220)

Enzymes
- (EC 1.14.12.-)

Comment
- chlorobenzene dioxygenase
